# Nherf1-Fzd4-Vangl2 complex
Organism: Mus musculus
Source: CORUM 5.0

Subunits:
Fzd4
Nherf1
Vangl2